Disease: Pancreatic neuroendocrine tumor
KEGG disease H00045
Category: Cancer

Pancreatic neuroendocrine tumors (PNETs), also known as islet cell tumors, are rare neoplasms that arise in the endocrine tissues of the pancreas. They may occur sporadically or in association with a genetic syndrome, such as multiple endocrine neoplasia type 1 (MEN1), Von Hippel-Landau (VHL) syndrome, neurofibromatosis type 1, or tuberous sclerosis. The most frequent genetic alterations in PNET occur in MEN1 (Multiple Endocrine Neoplasia-1 Gene), DAXX/ATRX (Death-Domain Associated Protein/Mental Retardation Syndrome X-Linked Genes) and the mTOR pathway (Mammalian Target of Rapamycin). A germline mutation in the MEN1 tumor suppressor gene causes MEN1, the above-mentioned autosomal dominant hereditary syndrome. Mutations of DAXX and ATRX are common and related to altered telomeres but not to prognosis.

[Genes]
MEN1 (menin 1)
DAXX (death domain associated protein)
ATRX (ATRX chromatin remodeler)

[Drugs]
Lanreotide acetate
Streptozocin
Everolimus
Sunitinib malate
Lutetium (177Lu) oxodotreotide (somatostatin receptor positive)

[Classification]
Human diseases in ICD-11 classification > 02 Neoplasms > Malignant neoplasms, except primary neoplasms of lymphoid, haematopoietic, central nervous system or related tissues > Malignant neoplasms, stated or presumed to be primary, of specified sites, except of lymphoid, haematopoietic, central nervous system or related tissues > Malignant neoplasms of digestive organs > 2C10  Malignant neoplasm of pancreas
Tumor markers [br08442.html]

[Cross-references]
ICD-11: 2C10.1
MeSH: D018273

[References]
Viudez A et al. Pancreatic neuroendocrine tumors: Challenges in an underestimated disease. Crit Rev Oncol Hematol 101:193-206 (2016) PMID:27021395 [description, gene, drug]
Halperin DM et al. A tale of two tumors: treating pancreatic and extrapancreatic neuroendocrine tumors. Annu Rev Med 66:1-16 (2015) PMID:25341008 [gene, drug]
Capurso G et al. Molecular pathogenesis and targeted therapy of sporadic pancreatic neuroendocrine tumors. J Hepatobiliary Pancreat Sci 22:594-601 (2015) PMID:25619712 [MEN1, DAXX_ATRX]
